Pathway: glycolysis
Organism: Pisum sativum (Garden pea) (Lathyrus oleraceus)

Class: Carbohydrate degradation

Sub-pathway: D-glyceraldehyde 3-phosphate and glycerone phosphate from D-glucose
Step 4 of 4: Fructose-bisphosphate aldolase, cytoplasmic isozyme 1, UniProt P46256, EC 4.1.2.13
  beta-D-fructose 1,6-bisphosphate = D-glyceraldehyde 3-phosphate + dihydroxyacetone phosphate [RHEA:14729]
  Location: Cytoplasm
Step 4 of 4: Fructose-bisphosphate aldolase, cytoplasmic isozyme 2, UniProt P46257, EC 4.1.2.13
  beta-D-fructose 1,6-bisphosphate = D-glyceraldehyde 3-phosphate + dihydroxyacetone phosphate [RHEA:14729]
  Location: Cytoplasm
Step 4 of 4: Fructose-bisphosphate aldolase 1, chloroplastic, UniProt Q01516, EC 4.1.2.13
  beta-D-fructose 1,6-bisphosphate = D-glyceraldehyde 3-phosphate + dihydroxyacetone phosphate [RHEA:14729]
  Location: Plastid, chloroplast
Step 4 of 4: Fructose-bisphosphate aldolase 2, chloroplastic, UniProt Q01517, EC 4.1.2.13
  beta-D-fructose 1,6-bisphosphate = D-glyceraldehyde 3-phosphate + dihydroxyacetone phosphate [RHEA:14729]
  Location: Plastid, chloroplast

Sub-pathway: pyruvate from D-glyceraldehyde 3-phosphate
Step 1 of 5: Glyceraldehyde-3-phosphate dehydrogenase, cytosolic, gene GAPC1, UniProt P34922, EC 1.2.1.12
  D-glyceraldehyde 3-phosphate + phosphate + NAD(+) = (2R)-3-phospho-glyceroyl phosphate + NADH + H(+) [RHEA:10300]
  Location: Cytoplasm
  Function: Key enzyme in glycolysis that catalyzes the first step of the pathway by converting D-glyceraldehyde 3-phosphate (G3P) into 3-phospho-D-glyceroyl phosphate. Essential for the maintenance of cellular ATP levels and carbohydrate metabolism (By similarity).
